SynGO synapse annotation of Nlgn3
GO-CAM causal activity model. Organism: Rattus norvegicus.
Rationale: Fig.2: "NL3 in rodent brain is enriched in synaptic membrane fractions." - "A significant fraction of NL3 was recovered in the Triton X-100-insoluble postsynaptic density fraction containing PSD95 and NMDA (NR1) and AMPA (GluR2/3) glutamate receptors (Fig. 2B). NL3 was also detected in other subcellular fractions, which might reflect the existence of nonsynaptic and intracellular pools of NL3 (see below)." Fig.3: "NL3 is highly expressed in hippocampal neurons." - "We observed punctate staining along neuronal processes costained with the dendritic marker MAP2 (data not shown). Double-labelling with a presynaptic vesicle marker, synaptobrevin/VAMP2, indicated that a significant proportion of the NL3-positive structures are apposed to presynaptic terminals (Fig. 3A). " Fig.4: "NL3 is localized at both glutamatergic and GABAergic synapses in hippocampal neurons. " Fig.6: " NL3 is colocalized with NL2 at single synapses in vitro and is associated in separate complexes with NL1 and NL2 in vivo" Note: the localization data do not strictly point to localization in the postsynapse. PSD enrichment might be via tight transsynaptic protein interaction. This localization is assumed, however, based on the postsynaptic localization of other neuroligins paralogs and on the functional data (Fig.5) that shows recruitment of postsynaptic components following clustering of NLGN3; neurologin-3.. Experimental description: - "Subcellular fractionation from adult rat brain was performed as previously described (Carlin et al., 1980), with minor modifications. Briefly, brains from three adult male rats were homogenized" - "Dissociated hippocampal cultures were prepared from embryonic day 18 (E18) rats."
Gene products: Nlgn3

Annotated activities:
1. activity of Nlgn3 [cell fractionation, cell-based assay, confocal microscopy, immunodetection assay, qualitative western immunoblotting: PMID 17897391]
   occurs in: postsynaptic specialization membrane (part of GABA-ergic synapse (part of hippocampal formation)) [PMID 17897391]

2. activity of Nlgn3 [cell fractionation, cell-based assay, confocal microscopy, immunodetection assay, qualitative western immunoblotting: PMID 17897391]
   occurs in: postsynaptic specialization membrane (part of glutamatergic synapse (part of hippocampal formation)) [PMID 17897391]